pseudooxynicotine oxidase
Rhea reaction RHEA:75351

Enzyme classification: EC 1.4.2.3, pseudooxynicotine oxidase
Equation: pseudooxynicotine + 2 Fe(III)-[cytochrome c] + H2O = 4-oxo-4-(pyridin-3-yl)butanal + methylamine + 2 Fe(II)-[cytochrome c] + 2 H(+)
Left side:
- pseudooxynicotine [pseudooxynicotinium(1+)]: CHEBI:66878; formula C10H15N2O, charge 1; SMILES C[NH2+]CCCC(=O)c1cccnc1
- H2O [water]: CHEBI:15377; formula H2O, charge 0; SMILES O
- 2 x Fe(III)-[cytochrome c]: GENERIC:14399; reactive part Fe(3+) (CHEBI:29034)
Right side:
- 4-oxo-4-(pyridin-3-yl)butanal: CHEBI:66879; formula C9H9NO2, charge 0; SMILES O=CCCC(=O)c1cccnc1
- methylamine [methylammonium]: CHEBI:59338; formula CH6N, charge 1; SMILES C[NH3+]
- 2 x Fe(II)-[cytochrome c]: GENERIC:10350; reactive part Fe(2+) (CHEBI:29033)
- 2 x H(+) [hydron]: CHEBI:15378; formula H, charge 1; SMILES [H+]
Reaction SMILES (left to right): C[NH2+]CCCC(=O)C1=CC=CN=C1.[Fe+3].[Fe+3].[H]O[H]>>O=CCCC(=O)C1=CC=CN=C1.C[NH3+].[Fe+2].[Fe+2].[H+].[H+]
Status: approved, chemically balanced.
Cross-references: MetaCyc RXN-13088; KEGG R10103

Enzymes curated in Swiss-Prot (2 proteins, 2 organisms):
- Pseudomonas putida (strain DSM 28022 / S16): pnao, Pseudooxynicotine dehydrogenase (F8G0P1; physiological direction left-to-right; experimental; PMID:35835223)
- Pseudomonas sp: pao, Pseudooxynicotine dehydrogenase (H8ZPX1; physiological direction left-to-right; curator inference; PMID:22267672)

Literature: PMID:35835223
